degarelix
Type: chemical
Organism: Homo sapiens
Identifier: CHEBI:135961

Targets:
- degarelix (chemical) down-regulates the activity of GNRHR by chemical inhibition. PMID 22416801